Pathway figure: An overview of melanocyte development
Paper: The melanocyte lineage in development and disease. Richard L. Mort, et al. Development. 2015 Feb 15;142(4):620-632. PMC4325379, F1
Possible Homo sapiens genes, matched automatically to the figure's text: DCT, KIT, MITF, TYRP1, SOX10
Possible Mus musculus genes, matched automatically to the figure's text: Dct, Kit, Mitf, Tyrp1, Sox10

Caption: An overview of melanocyte development. (A) In mammals, melanoblasts are specified from neural crest cells (NCCs) via a SOX10-positive melanoblast/glial bipotent progenitor. SOX10 expression remains switched on in both of these lineages. Melanoblasts subsequently are specified and acquire MITF, DCT and KIT expression. After colonising the developing embryonic hair follicles, some melanoblasts differentiate into melanocytes and produce the pigment (melanin) that colours the first hair cycle. A subset of melanoblasts dedifferentiate (losing MITF and KIT expression but not DCT) to form melanocyte stem cells in the hair follicle bulge that replenish the differentiated melanocytes via a rapidly proliferating transit-amplifying cell in the subsequent hair cycles. The image on the far right is of a transgenic mouse embryo expressing lacZ under control of the melanoblast promoter Dct. X-Gal staining reveals blue-stained melanoblasts, in particular those migrating from the cervical neural crest and in the head. Also stained are the telencephalon, the dorsal root ganglia (DRG) and the retinal pigmented epithelium of the eye. (B) In zebrafish, there are distinct embryonic and adult pigmentation patterns, as illustrated in the images on the far right. The melanoblasts that form both these patterns originate from a SOX10-positive neural crest-derived progenitor. The embryonic pattern is formed by melanocytes that develop directly from this progenitor via an MITF+ melanoblast. The melanoblasts that form the adult pattern are derived from a melanocyte stem cell population that resides at the dorsal route ganglia (DRG) and is specified by an ERB- and KIT-dependent pathway in the embryo.
